Reaction: NADH (MNXM10) + H(+) (MNXM1) + tetrachlorocatechol (MNXM9138) = (1R,2S)-3,4,5,6-tetrachlorocyclohexa-3,5-diene-1,2-diol (MNXM6500) + NAD(+) (MNXM8)
Mass and charge balanced.

The same reaction in each source database:
- KEGG: cis-Chlorobenzene dihydrodiol + NAD+ <=> Tetrachlorocatechol + NADH + H+
- ModelSEED: NAD + cis-Chlorobenzene dihydrodiol = NADH + 2 H+ + Tetrachlorocatechol

Names: R09132
EC numbers: 1.3.1.-
Source identifiers: KEGG R09132, ModelSEED rxn15994
MetaNetX MNXR112569
